ABCC9: pathway-derived functional interactions
Reactome functional interaction network. Organism: Homo sapiens.

- ABCC9 is functionally linked, without direction, to [same complex] KCNJ11, KCNJ8.